EC 1.2.1.38: N-acetyl-gamma-glutamyl-phosphate reductase

Other names: N-acetyl-glutamate semialdehyde dehydrogenase; NAGSA dehydrogenase
Class: Oxidoreductases (EC 1.-.-.-) > Acting on the aldehyde or oxo group of donors (EC 1.2.-.-) > With NAD(+) or NADP(+) as acceptor (EC 1.2.1.-)
Reaction catalysed:
- N-acetyl-L-glutamate 5-semialdehyde + phosphate + NADP(+) = N-acetyl-L-glutamyl 5-phosphate + NADPH + H(+)
Rhea reactions: N-acetyl-L-glutamate 5-semialdehyde + phosphate + NADP(+) = N-acetyl-L-glutamyl 5-phosphate + NADPH + H(+) (RHEA:21588)
Pathways recorded on its proteins:
- Amino-acid biosynthesis; L-arginine biosynthesis; N(2)-acetyl-L-ornithine from L-glutamate (402)

Swiss-Prot proteins (397 in 394 organisms):
- Acaryochloris marina (strain MBIC 11017): argC (B0CD68)
- Acetivibrio thermocellus (strain ATCC 27405 / DSM 1237 / JCM 9322 / NBRC 103400 / NCIMB 10682 / NRRL B-4536 / VPI 7372) (Clostridium thermocellum): argC (A3DGK5)
- Acidithiobacillus ferrooxidans (strain ATCC 23270 / DSM 14882 / CIP 104768 / NCIMB 8455) (Ferrobacillus ferrooxidans (strain ATCC 23270)): argC (B7JAI2)
- Acidithiobacillus ferrooxidans (strain ATCC 53993 / BNL-5-31) (Leptospirillum ferrooxidans (ATCC 53993)): argC (B5EQH6)
- Acidothermus cellulolyticus (strain ATCC 43068 / DSM 8971 / 11B): argC (A0LUC5)
- Acinetobacter baumannii (strain AB0057): argC (B7I933)
- Acinetobacter baumannii (strain AB307-0294): argC (B7H211)
- Acinetobacter baumannii (strain ACICU): argC (B2I2V4)
- Acinetobacter baumannii (strain ATCC 17978 / DSM 105126 / CIP 53.77 / LMG 1025 / NCDC KC755 / 5377): argC (A3M5Z6)
- Acinetobacter baumannii (strain AYE): argC (B0V684)
- Acinetobacter baumannii (strain SDF): argC (B0VQK3)
- Acinetobacter baylyi (strain ATCC 33305 / BD413 / ADP1): argC (Q6FCI4)
- Aeromonas hydrophila subsp. hydrophila (strain ATCC 7966 / DSM 30187 / BCRC 13018 / CCUG 14551 / JCM 1027 / KCTC 2358 / NCIMB 9240 / NCTC 8049): argC (A0KFV0)
- Aeromonas salmonicida (strain A449): argC (A4SIM2)
- Afipia carboxidovorans (strain ATCC 49405 / DSM 1227 / KCTC 32145 / OM5) (Oligotropha carboxidovorans): argC (B6JHG4)
- Agrobacterium fabrum (strain C58 / ATCC 33970) (Agrobacterium tumefaciens (strain C58)): argC (Q8UG00)
- Akkermansia muciniphila (strain ATCC BAA-835 / DSM 22959 / JCM 33894 / BCRC 81048 / CCUG 64013 / CIP 107961 / Muc): argC (B2UKZ6)
- Aliivibrio fischeri (strain ATCC 700601 / ES114) (Vibrio fischeri): argC (Q5E2E5)
- Alkalilimnicola ehrlichii (strain ATCC BAA-1101 / DSM 17681 / MLHE-1): argC (Q0ABJ9)
- Alkaliphilus metalliredigens (strain QYMF): argC (A6TTJ3)
- Alteromonas mediterranea (strain DSM 17117 / CIP 110805 / LMG 28347 / Deep ecotype): argC (B4S0H8)
- Aquifex aeolicus (strain VF5): argC (O67724)
- Arabidopsis thaliana (Mouse-ear cress): At2g19940 (Q93Z70)
- Archaeoglobus fulgidus (strain ATCC 49558 / DSM 4304 / JCM 9628 / NBRC 100126 / VC-16): argC (O28208)
- Aromatoleum aromaticum (strain DSM 19018 / LMG 30748 / EbN1) (Azoarcus sp. (strain EbN1)): argC (Q5P7T9)
- Arthrobacter sp. (strain FB24): argC (A0JV20)
- Azobacteroides pseudotrichonymphae genomovar. CFP2: argC (B6YQY8)
- Azotobacter vinelandii (strain DJ / ATCC BAA-1303): argC (C1DHY0)
- Bacillus amyloliquefaciens (Bacillus velezensis): argC (Q846B4)
- Bacillus anthracis: argC (Q81M95)
- Bacillus anthracis (strain A0248): argC (C3P7R8)
- Bacillus anthracis (strain CDC 684 / NRRL 3495): argC (C3LJQ9)
- Bacillus cereus (strain 03BB102): argC (C1ER06)
- Bacillus cereus (strain AH187): argC (B7HNP9)
- Bacillus cereus (strain ATCC 10987 / NRS 248): argC (Q731G3)
- Bacillus cereus (strain B4264): argC (B7HB04)
- Bacillus cereus (strain Q1): argC (B9IXC9)
- Bacillus cytotoxicus (strain DSM 22905 / CIP 110041 / 391-98 / NVH 391-98): argC (A7GSF4)
- Bacillus licheniformis (strain ATCC 14580 / DSM 13 / JCM 2505 / CCUG 7422 / NBRC 12200 / NCIMB 9375 / NCTC 10341 / NRRL NRS-1264 / Gibson 46): argC (Q65LF0)
- Bacillus mycoides (strain KBAB4) (Bacillus weihenstephanensis): argC (A9VG72)
- Bacillus subtilis (strain 168): argC (P23715)
- Bacillus thuringiensis subsp. konkukian (strain 97-27): argC (Q6HE28)
- Bacillus velezensis (strain DSM 23117 / BGSC 10A6 / LMG 26770 / FZB42) (Bacillus amyloliquefaciens subsp. plantarum): argC (A7Z3A7)
- Bacteroides fragilis (strain ATCC 25285 / DSM 2151 / CCUG 4856 / JCM 11019 / LMG 10263 / NCTC 9343 / Onslow / VPI 2553 / EN-2): argC (Q5LHZ1)
- Bacteroides fragilis (strain YCH46): argC (Q64YZ5)
- Bacteroides thetaiotaomicron (strain ATCC 29148 / DSM 2079 / JCM 5827 / CCUG 10774 / NCTC 10582 / VPI-5482 / E50): argC (Q8A1A7)
- Bifidobacterium animalis subsp. lactis (strain AD011): argC (B8DU54)
- Bifidobacterium longum (strain DJO10A): argC (B3DSZ3)
- Bifidobacterium longum (strain NCC 2705): argC (P59305)
- Bordetella avium (strain 197N): argC (Q2KV05)
- Bordetella bronchiseptica (strain ATCC BAA-588 / NCTC 13252 / RB50) (Alcaligenes bronchisepticus): argC (Q7WFC5)
- Bordetella parapertussis (strain 12822 / ATCC BAA-587 / NCTC 13253): argC (Q7W3Z3)
- Bordetella pertussis (strain Tohama I / ATCC BAA-589 / NCTC 13251): argC (Q7VUW0)
- Bordetella petrii (strain ATCC BAA-461 / DSM 12804 / CCUG 43448 / CIP 107267 / Se-1111R): argC (A9I242)
- Brachyspira hyodysenteriae (strain ATCC 49526 / WA1): argC (C0QYU7)
- Bradyrhizobium sp. (strain BTAi1 / ATCC BAA-1182): argC (A5EB56)
- Bradyrhizobium sp. (strain ORS 278): argC (A4Z1S1)
- Brevibacillus brevis (strain 47 / JCM 6285 / NBRC 100599): argC (C0Z6T1)
- Brucella abortus (strain 2308): argC (Q2YNE1)
- Brucella abortus (strain S19): argC (B2S533)
- Brucella abortus biovar 1 (strain 9-941): argC (Q57DW4)
- Brucella anthropi (strain ATCC 49188 / DSM 6882 / CCUG 24695 / JCM 21032 / LMG 3331 / NBRC 15819 / NCTC 12168 / Alc 37) (Ochrobactrum anthropi): argC (A6X1V9)
- Brucella canis (strain ATCC 23365 / NCTC 10854 / RM-666): argC (A9MAG5)
- Brucella melitensis biotype 1 (strain ATCC 23456 / CCUG 17765 / NCTC 10094 / 16M): argC (Q8YGI8)
- Brucella melitensis biotype 2 (strain ATCC 23457): argC (C0RIC3)
- Brucella ovis (strain ATCC 25840 / 63/290 / NCTC 10512): argC (A5VPX1)
- Brucella suis (strain ATCC 23445 / NCTC 10510): argC (B0CLB5)
- Brucella suis biovar 1 (strain 1330): argC (P59314)
- Buchnera aphidicola subsp. Acyrthosiphon pisum (strain 5A): argC (B8D8K6)
- Buchnera aphidicola subsp. Acyrthosiphon pisum (strain APS) (Acyrthosiphon pisum symbiotic bacterium): argC (P57156)
- Buchnera aphidicola subsp. Acyrthosiphon pisum (strain Tuc7): argC (B8D6W0)
- Buchnera aphidicola subsp. Schizaphis graminum (strain Sg): argC (Q8KA61)
- Burkholderia ambifaria (strain ATCC BAA-244 / DSM 16087 / CCUG 44356 / LMG 19182 / AMMD) (Burkholderia cepacia (strain AMMD)): argC (Q0B5P6)
- Burkholderia cenocepacia (strain ATCC BAA-245 / DSM 16553 / LMG 16656 / NCTC 13227 / J2315 / CF5610) (Burkholderia cepacia (strain J2315)): argC (B4EG04)
- Burkholderia cenocepacia (strain HI2424): argC (A0B466)
- Burkholderia lata (strain ATCC 17760 / DSM 23089 / LMG 22485 / NCIMB 9086 / R18194 / 383): argC (Q38ZT5)
- Burkholderia orbicola (strain AU 1054): argC (Q1BK31)
- Burkholderia orbicola (strain MC0-3): argC (B1K264)
- Caldanaerobacter subterraneus subsp. tengcongensis (strain DSM 15242 / JCM 11007 / NBRC 100824 / MB4) (Thermoanaerobacter tengcongensis): argC (Q8R7B8)
- Caldicellulosiruptor bescii (strain ATCC BAA-1888 / DSM 6725 / KCTC 15123 / Z-1320) (Anaerocellum thermophilum): argC (B9MR76)
- Caldicellulosiruptor saccharolyticus (strain ATCC 43494 / DSM 8903 / Tp8T 6331): argC (A4XJN9)
- Campylobacter curvus (strain 525.92): argC (A7H097)
- Campylobacter hominis (strain ATCC BAA-381 / DSM 21671 / CCUG 45161 / LMG 19568 / NCTC 13146 / CH001A): argC (A7I2W9)
- Campylobacter jejuni (strain RM1221): argC (Q5HWN8)
- Campylobacter jejuni subsp. doylei (strain ATCC BAA-1458 / RM4099 / 269.97): argC (A7H1S3)
- Campylobacter jejuni subsp. jejuni serotype O:2 (strain ATCC 700819 / NCTC 11168): argC (Q9PIS0)
- Campylobacter jejuni subsp. jejuni serotype O:23/36 (strain 81-176): argC (A1VXU6)
- Campylobacter jejuni subsp. jejuni serotype O:6 (strain 81116 / NCTC 11828): argC (A8FK14)
- Candida albicans (Yeast): ARG5,6 (P78586)
- Caulobacter vibrioides (strain ATCC 19089 / CIP 103742 / CB 15) (Caulobacter crescentus): argC (Q9A8H5)
- Caulobacter vibrioides (strain NA1000 / CB15N) (Caulobacter crescentus): argC (B8H555)
- Cellvibrio japonicus (strain Ueda107) (Pseudomonas fluorescens subsp. cellulosa): argC (B3PL73)
- Cereibacter sphaeroides (strain ATCC 17023 / DSM 158 / JCM 6121 / CCUG 31486 / LMG 2827 / NBRC 12203 / NCIMB 8253 / ATH 2.4.1.) (Rhodobacter sphaeroides): argC (Q3J277)
- Cereibacter sphaeroides (strain ATCC 17025 / ATH 2.4.3) (Rhodobacter sphaeroides): argC (A4WQY7)
- Cereibacter sphaeroides (strain ATCC 17029 / ATH 2.4.9) (Rhodobacter sphaeroides): argC (A3PK36)
- Cereibacter sphaeroides (strain KD131 / KCTC 12085) (Rhodobacter sphaeroides): argC (B9KSY0)
- Chelativorans sp. (strain BNC1): argC (Q11J68)
- Chlorobaculum tepidum (strain ATCC 49652 / DSM 12025 / NBRC 103806 / TLS) (Chlorobium tepidum): argC (Q8KDE3)
- Christiangramia forsetii (strain DSM 17595 / CGMCC 1.15422 / KT0803) (Gramella forsetii): argC (A0M376)
- Chromobacterium violaceum (strain ATCC 12472 / DSM 30191 / JCM 1249 / CCUG 213 / NBRC 12614 / NCIMB 9131 / NCTC 9757 / MK): argC (Q7NRT5)
- Citrifermentans bemidjiense (strain ATCC BAA-1014 / DSM 16622 / JCM 12645 / Bem) (Geobacter bemidjiensis): argC (B5EFN1)
- Clavibacter michiganensis subsp. michiganensis (strain NCPPB 382): argC (A5CSI9)
- Clavibacter sepedonicus (Clavibacter michiganensis subsp. sepedonicus): argC (B0RHD0)
- Clostridium acetobutylicum (strain ATCC 824 / DSM 792 / JCM 1419 / IAM 19013 / LMG 5710 / NBRC 13948 / NRRL B-527 / VKM B-1787 / 2291 / W): argC (Q97GH7)
- Clostridium beijerinckii (strain ATCC 51743 / NCIMB 8052) (Clostridium acetobutylicum): argC (A6M1Z6)
- Clostridium botulinum (strain Alaska E43 / Type E3): argC (B2UYI2)
- Clostridium botulinum (strain Eklund 17B / Type B): argC (B2TQ25)
- Clostridium kluyveri (strain ATCC 8527 / DSM 555 / NBRC 12016 / NCIMB 10680 / K1): argC (A5N8G4)
- Clostridium kluyveri (strain NBRC 12016): argC (B9E1X0)
- Clostridium novyi (strain NT): argC (A0Q1F0)
- Corynebacterium aurimucosum (strain ATCC 700975 / DSM 44827 / CIP 107346 / CN-1) (Corynebacterium nigricans): argC (C3PGJ1)
- Corynebacterium diphtheriae (strain ATCC 700971 / NCTC 13129 / Biotype gravis): argC (Q6NHH0)
- Corynebacterium efficiens (strain DSM 44549 / YS-314 / AJ 12310 / JCM 11189 / NBRC 100395): argC (Q8FTN5)
- Corynebacterium glutamicum (strain ATCC 13032 / DSM 20300 / JCM 1318 / BCRC 11384 / CCUG 27702 / LMG 3730 / NBRC 12168 / NCIMB 10025 / NRRL B-2784 / 534): argC (Q59279)
- Corynebacterium glutamicum (strain R): argC (A4QDY8)
- Corynebacterium kroppenstedtii (strain DSM 44385 / JCM 11950 / CIP 105744 / CCUG 35717): argC (C4LID5)
- Crocosphaera subtropica (strain ATCC 51142 / BH68) (Cyanothece sp. (strain ATCC 51142)): argC (B1WYI6)
- Cyanothece sp. (strain PCC 7425 / ATCC 29141): argC (B8HY92)
- Dehalococcoides mccartyi (strain ATCC BAA-2100 / JCM 16839 / KCTC 5957 / BAV1): argC (A5FPC2)
- Dehalococcoides mccartyi (strain ATCC BAA-2266 / KCTC 15142 / 195) (Dehalococcoides ethenogenes (strain 195)): argC (Q3Z629)
- Dehalococcoides mccartyi (strain CBDB1): argC (Q3ZZX5)
- Deinococcus deserti (strain DSM 17065 / CIP 109153 / LMG 22923 / VCD115): argC (C1D141)
- Deinococcus geothermalis (strain DSM 11300 / CIP 105573 / AG-3a): argC (Q1IXY5)
- Deinococcus radiodurans (strain ATCC 13939 / DSM 20539 / JCM 16871 / CCUG 27074 / LMG 4051 / NBRC 15346 / NCIMB 9279 / VKM B-1422 / R1): argC (Q9RY72)
- Desulforamulus reducens (strain ATCC BAA-1160 / DSM 100696 / MI-1) (Desulfotomaculum reducens): argC (A4J167)
- Desulforapulum autotrophicum (strain ATCC 43914 / DSM 3382 / VKM B-1955 / HRM2) (Desulfobacterium autotrophicum): argC (C0QI21)
- Desulforudis audaxviator (strain MP104C): argC (B1I1C5)
- Desulfotalea psychrophila (strain LSv54 / DSM 12343): argC (Q6ANM0)
- Dictyoglomus thermophilum (strain ATCC 35947 / DSM 3960 / H-6-12): argC (B5YAL8)
- Dictyoglomus turgidum (strain DSM 6724 / Z-1310): argC (B8E0N8)
- Dictyostelium discoideum (Social amoeba): argC (Q54M18)
- Ectopseudomonas mendocina (strain ymp) (Pseudomonas mendocina): argC (A4XZB4)
- Ehrlichia canis (strain Jake): argC (Q3YR04)
- Ehrlichia chaffeensis (strain ATCC CRL-10679 / Arkansas): argC (Q2GFI0)
- Ehrlichia ruminantium (strain Gardel): argC (Q5FGD5)
- Ehrlichia ruminantium (strain Welgevonden): argC (Q5HA98)
- Endomicrobium trichonymphae: argC (B1GYR2)
- Escherichia coli (strain K12): argC (P11446)
- Escherichia coli O157:H7: argC (Q8X732)
- Escherichia coli O6:H1 (strain CFT073 / ATCC 700928 / UPEC): argC (P59306)
- Exiguobacterium artemiae (strain DSM 17290 / CCUG 55495 / CIP 109462 / JCM 13490 / 255-15) (Exiguobacterium sibiricum): argC (B1YJL9)
- Flavobacterium johnsoniae (strain ATCC 17061 / DSM 2064 / JCM 8514 / BCRC 14874 / CCUG 350202 / NBRC 14942 / NCIMB 11054 / UW101) (Cytophaga johnsonae): argC (A5FEC6)
- Frankia casuarinae (strain DSM 45818 / CECT 9043 / HFP020203 / CcI3): argC (Q2J860)
- Geobacillus kaustophilus (strain HTA426): argC (Q5L1V5)
- Geobacillus sp. (strain WCH70): argC (C5D764)
- Geobacillus stearothermophilus (Bacillus stearothermophilus): argC (Q07906)
- Geobacillus thermodenitrificans (strain NG80-2): argC (A4IL46)
- Geobacter metallireducens (strain ATCC 53774 / DSM 7210 / GS-15): argC (Q39Y23)
- Geobacter sp. (strain M21): argC (C6E4S6)
- Geobacter sulfurreducens (strain ATCC 51573 / DSM 12127 / PCA): argC (Q748X6)
- Geotalea daltonii (strain DSM 22248 / JCM 15807 / FRC-32) (Geobacter daltonii): argC (B9M6W2)
- Geotalea uraniireducens (strain Rf4) (Geobacter uraniireducens): argC (A5GAY8)
- Gillisella ampelina (strain ATCC BAA-846 / DSM 112012 / S4) (Agrobacterium vitis): argC (B9JVB9)
- Gloeobacter violaceus (strain ATCC 29082 / PCC 7421): argC (Q7NE70)
- Gloeothece citriformis (strain PCC 7424) (Cyanothece sp. (strain PCC 7424)): argC (B7KF19)
- Halalkalibacterium halodurans (strain ATCC BAA-125 / DSM 18197 / FERM 7344 / JCM 9153 / C-125) (Bacillus halodurans): argC (Q9K8V2)
- Halorhodospira halophila (strain DSM 244 / SL1) (Ectothiorhodospira halophila (strain DSM 244 / SL1)): argC (A1WVE4)
- Halothermothrix orenii (strain H 168 / OCM 544 / DSM 9562): argC (B8D1G6)
- Heliobacterium modesticaldum (strain ATCC 51547 / Ice1): argC (B0TCA6)
- Herminiimonas arsenicoxydans: argC (A4G1T4)
- Idiomarina loihiensis (strain ATCC BAA-735 / DSM 15497 / L2-TR): argC (Q5QX02)
- Jannaschia sp. (strain CCS1): argC (Q28PV9)
- Janthinobacterium sp. (strain Marseille) (Minibacterium massiliensis): argC (A6SUN9)
- Karelsulcia muelleri (strain GWSS) (Sulcia muelleri): argC (A8Z5X3)
- Kosmotoga olearia (strain ATCC BAA-1733 / DSM 21960 / TBF 19.5.1): argC (C5CHW7)
- Lachnoclostridium phytofermentans (strain ATCC 700394 / DSM 18823 / ISDg) (Clostridium phytofermentans): argC (A9KHN1)
- Lachnospira eligens (strain ATCC 27750 / DSM 3376 / VPI C15-48 / C15-B4) (Eubacterium eligens): argC (C4Z4C2)
- Lactiplantibacillus plantarum (strain ATCC BAA-793 / NCIMB 8826 / WCFS1) (Lactobacillus plantarum): argC1 (P59391), argC2 (O08318)
- Lactococcus lactis subsp. lactis (strain IL1403) (Streptococcus lactis): argC (Q9CHD5)
- Laribacter hongkongensis (strain HLHK9): argC (C1D5B2)
- Leifsonia xyli subsp. xyli (strain CTCB07): argC (Q6AGD3)
- Leptospira borgpetersenii serovar Hardjo-bovis (strain JB197): argC (Q04T45)
- Leptospira borgpetersenii serovar Hardjo-bovis (strain L550): argC (Q051G7)
- Leptospira interrogans serogroup Icterohaemorrhagiae serovar Lai (strain 56601): argC (P59307)
- Leptospira interrogans serogroup Icterohaemorrhagiae serovar copenhageni (strain Fiocruz L1-130): argC (Q72RJ9)
- Limosilactobacillus fermentum (strain NBRC 3956 / LMG 18251) (Lactobacillus fermentum): argC (B2GBN0)
- Listeria innocua serovar 6a (strain ATCC BAA-680 / CLIP 11262): argC (Q92BB7)
- Listeria monocytogenes serotype 4a (strain HCC23): argC (B8DHF0)
- Listeria monocytogenes serotype 4b (strain CLIP80459): argC (C1KVN8)
- Listeria monocytogenes serotype 4b (strain F2365): argC (Q71Z76)
- Listeria monocytogenes serovar 1/2a (strain ATCC BAA-679 / EGD-e): argC (Q8Y6U1)
- Listeria welshimeri serovar 6b (strain ATCC 35897 / DSM 20650 / CCUG 15529 / CIP 8149 / NCTC 11857 / SLCC 5334 / V8): argC (A0AJ40)
- Magnetococcus marinus (strain ATCC BAA-1437 / JCM 17883 / MC-1): argC (A0L482)
- Marinobacter nauticus (strain ATCC 700491 / DSM 11845 / VT8) (Marinobacter aquaeolei): argC (A1TYH0)
- Mesorhizobium japonicum (strain LMG 29417 / CECT 9101 / MAFF 303099) (Mesorhizobium loti (strain MAFF 303099)): argC (Q982X3)
- Methanobrevibacter smithii (strain ATCC 35061 / DSM 861 / OCM 144 / PS): argC (A5ULI7)
- Methanocaldococcus jannaschii (strain ATCC 43067 / DSM 2661 / JAL-1 / JCM 10045 / NBRC 100440) (Methanococcus jannaschii): argC (Q58496)
- Methanocella arvoryzae (strain DSM 22066 / NBRC 105507 / MRE50): argC (Q0W932)
- Methanococcus aeolicus (strain ATCC BAA-1280 / DSM 17508 / OCM 812 / Nankai-3): argC (A6UWL8)
- Methanococcus maripaludis (strain C5 / ATCC BAA-1333): argC (A4G075)
- Methanococcus maripaludis (strain C6 / ATCC BAA-1332): argC (A9A8I0)
- Methanococcus maripaludis (strain C7 / ATCC BAA-1331): argC (A6VIA5)
- Methanococcus maripaludis (strain DSM 14266 / JCM 13030 / NBRC 101832 / S2 / LL): argC (Q6M102)
- Methanococcus vannielii (strain ATCC 35089 / DSM 1224 / JCM 13029 / OCM 148 / SB): argC (A6UR99)
- Methanocorpusculum labreanum (strain ATCC 43576 / DSM 4855 / Z): argC (A2STZ4)
- Methanoculleus marisnigri (strain ATCC 35101 / DSM 1498 / JR1): argC (A3CRT6)
- Methanopyrus kandleri (strain AV19 / DSM 6324 / JCM 9639 / NBRC 100938): argC (Q8TWF8)
- Methanoregula boonei (strain DSM 21154 / JCM 14090 / 6A8): argC (A7I4D1)
- Methanosarcina acetivorans (strain ATCC 35395 / DSM 2834 / JCM 12185 / C2A): argC (Q8TK53)
- Methanosarcina barkeri (strain Fusaro / DSM 804): argC (Q46B07)
- Methanosarcina mazei (strain ATCC BAA-159 / DSM 3647 / Goe1 / Go1 / JCM 11833 / OCM 88) (Methanosarcina frisia): argC (Q8PZL6)
- Methanosphaera stadtmanae (strain ATCC 43021 / DSM 3091 / JCM 11832 / MCB-3): argC (Q2NGV2)
- Methanosphaerula palustris (strain ATCC BAA-1556 / DSM 19958 / E1-9c): argC (B8GFN1)
- Methanothermobacter thermautotrophicus (strain ATCC 29096 / DSM 1053 / JCM 10044 / NBRC 100330 / Delta H) (Methanobacterium thermoautotrophicum): argC (O26934)
- Methanothrix thermoacetophila (strain DSM 6194 / JCM 14653 / NBRC 101360 / PT) (Methanosaeta thermophila): argC (A0B6F6)
- Methylacidiphilum infernorum (isolate V4) (Methylokorus infernorum (strain V4)): argC (B3E0U0)
- Methylobacterium sp. (strain 4-46): argC (B0UPC4)
- Micrococcus luteus (strain ATCC 4698 / DSM 20030 / JCM 1464 / CCM 169 / CCUG 5858 / IAM 1056 / NBRC 3333 / NCIMB 9278 / NCTC 2665 / VKM Ac-2230) (Micrococcus lysodeikticus): argC (C5CAN3)
- Microcystis aeruginosa (strain NIES-843 / IAM M-2473): argC (B0JXE8)
- Moorella thermoacetica (strain ATCC 39073 / JCM 9320): argC (Q2RG62)
- Moritella abyssi: argC (Q9K4Z1)
- Moritella profunda: argC (Q9K4Z6)
- Mycobacterium avium (strain 104): argC (A0QHB4)
- Mycobacterium bovis (strain ATCC BAA-935 / AF2122/97): argC (P63563)
- Mycobacterium bovis (strain BCG / Pasteur 1173P2): argC (A1KJ69)
- Mycobacterium bovis (strain BCG / Tokyo 172 / ATCC 35737 / TMC 1019): argC (C1ANS5)
- Mycobacterium leprae (strain Br4923): argC (B8ZRK2)
- Mycobacterium leprae (strain TN): argC (Q9CC15)
- Mycobacterium tuberculosis (strain ATCC 25177 / H37Ra): argC (A5U309)
- Mycobacterium tuberculosis (strain ATCC 25618 / H37Rv): argC (P9WPZ9)
- Mycobacterium tuberculosis (strain CDC 1551 / Oshkosh): argC (P9WPZ8)
- Mycobacteroides abscessus (strain ATCC 19977 / DSM 44196 / CCUG 20993 / CIP 104536 / JCM 13569 / NCTC 13031 / TMC 1543 / L948) (Mycobacterium abscessus): argC (B1MAZ6)
- Mycolicibacterium paratuberculosis (strain ATCC BAA-968 / K-10) (Mycobacterium paratuberculosis): argC (Q740I9)
- Neisseria gonorrhoeae (strain ATCC 700825 / FA 1090): argC (Q5FAA9)
- Neisseria gonorrhoeae (strain NCCP11945): argC (B4RQ50)
- Neisseria meningitidis serogroup A / serotype 4A (strain DSM 15465 / Z2491): argC (Q9JVU6)
- Neisseria meningitidis serogroup B (strain ATCC BAA-335 / MC58): argC (Q9JY18)
- Neisseria meningitidis serogroup C (strain 053442): argC (A9M1W9)
- Neisseria meningitidis serogroup C / serotype 2a (strain ATCC 700532 / DSM 15464 / FAM18): argC (A1KSA9)
- Neurospora crassa (strain ATCC 24698 / 74-OR23-1A / CBS 708.71 / DSM 1257 / FGSC 987): arg-6 (P54898)
- Nitrosococcus oceani (strain ATCC 19707 / BCRC 17464 / JCM 30415 / NCIMB 11848 / C-107): argC (Q3JC91)
- Nitrosomonas europaea (strain ATCC 19718 / CIP 103999 / KCTC 2705 / NBRC 14298): argC (Q82UK2)
- Nitrosomonas eutropha (strain DSM 101675 / C91 / Nm57): argC (Q0AHZ8)
- Nitrosospira multiformis (strain ATCC 25196 / NCIMB 11849 / C 71): argC (Q2YBK4)
- Nostoc ellipsosporum: argC (O87890)
- Nostoc sp. (strain PCC 7120 / SAG 25.82 / UTEX 2576): argC1 (Q8YRB1), argC2 (P54894)
- Oceanobacillus iheyensis (strain DSM 14371 / CIP 107618 / JCM 11309 / KCTC 3954 / HTE831): argC (Q8CUN2)
- Oryza sativa subsp. japonica (Rice): Os03g0617900 (Q6AV34)
- Paenarthrobacter aurescens (strain TC1): argC (A1R585)
- Parabacteroides distasonis (strain ATCC 8503 / DSM 20701 / CIP 104284 / JCM 5825 / NCTC 11152): argC (A6L849)
- Paracoccus denitrificans (strain Pd 1222): argC (A1B2K9)
- Parasynechococcus marenigrum (strain WH8102): argC (Q7U6S4)
- Pasteurella multocida (strain Pm70): argC (P57907)
- Pectobacterium atrosepticum (strain SCRI 1043 / ATCC BAA-672) (Erwinia carotovora subsp. atroseptica): argC (Q6DAR1)
- Pectobacterium carotovorum subsp. carotovorum (strain PC1): argC (C6DI81)
- Pelobacter propionicus (strain DSM 2379 / NBRC 103807 / OttBd1): argC (A1ATK5)
- Pelodictyon phaeoclathratiforme (strain DSM 5477 / BU-1): argC (B4S9V0)
- Pelotomaculum thermopropionicum (strain DSM 13744 / JCM 10971 / SI): argC (A5D504)
- Phocaeicola vulgatus (strain ATCC 8482 / DSM 1447 / JCM 5826 / CCUG 4940 / NBRC 14291 / NCTC 11154) (Bacteroides vulgatus): argC (A6KXY5)
- Photorhabdus laumondii subsp. laumondii (strain DSM 15139 / CIP 105565 / TT01) (Photorhabdus luminescens subsp. laumondii): argC (Q7MYD6)
- Picosynechococcus sp. (strain ATCC 27264 / PCC 7002 / PR-6) (Agmenellum quadruplicatum): argC (B1XIA1)
- Polynucleobacter asymbioticus (strain DSM 18221 / CIP 109841 / QLW-P1DMWA-1) (Polynucleobacter necessarius subsp. asymbioticus): argC (A4T032)
- Prochlorococcus marinus (strain AS9601): argC (A2BR42)
- Prochlorococcus marinus (strain MIT 9211): argC (A9BAE1)
- Prochlorococcus marinus (strain MIT 9215): argC (A8G4T4)
- Prochlorococcus marinus (strain MIT 9301): argC (A3PCW5)
- Prochlorococcus marinus (strain MIT 9312): argC (Q31AX7)
- Prochlorococcus marinus (strain MIT 9313): argC (Q7V7N1)
- Prochlorococcus marinus (strain MIT 9515): argC (A2BWM0)
- Prochlorococcus marinus (strain NATL1A): argC (A2C239)
- Prochlorococcus marinus (strain NATL2A): argC (Q46L18)
- Prochlorococcus marinus (strain SARG / CCMP1375 / SS120): argC (Q7VBZ8)
- Prochlorococcus marinus subsp. pastoris (strain CCMP1986 / NIES-2087 / MED4): argC (Q7V1H9)
- Pseudarthrobacter chlorophenolicus (strain ATCC 700700 / DSM 12829 / CIP 107037 / JCM 12360 / KCTC 9906 / NCIMB 13794 / A6) (Arthrobacter chlorophenolicus): argC (B8HGC3)
- Pseudoalteromonas atlantica (strain T6c / ATCC BAA-1087): argC (Q15X80)
- Pseudomonas aeruginosa (strain ATCC 15692 / DSM 22644 / CIP 104116 / JCM 14847 / LMG 12228 / 1C / PRS 101 / PAO1): argC (Q9I5Q9)
- Pseudomonas aeruginosa (strain LESB58): argC (B7V620)
- Pseudomonas aeruginosa (strain UCBPP-PA14): argC (Q02TA4)
- Pseudomonas entomophila (strain DSM 28517 / CCUG 61470 / CECT 7985 / L48): argC (Q1IFY8)
- Pseudomonas fluorescens (strain Pf0-1): argC (Q3K5W5)
- Pseudomonas fluorescens (strain SBW25): argC (C3K2Z7)
- Pseudomonas paraeruginosa (strain DSM 24068 / PA7) (Pseudomonas aeruginosa (strain PA7)): argC (A6UZG3)
- Pseudomonas putida (strain ATCC 47054 / DSM 6125 / CFBP 8728 / NCIMB 11950 / KT2440): argC1 (Q88QQ6), argC2 (P59308)
- Pseudomonas putida (strain ATCC 700007 / DSM 6899 / JCM 31910 / BCRC 17059 / LMG 24140 / F1): argC (A5VXM5)
- Pseudomonas putida (strain GB-1): argC (B0KK45)
- Pseudomonas putida (strain W619): argC (B1JE24)
- Pseudomonas savastanoi pv. phaseolicola (strain 1448A / Race 6) (Pseudomonas syringae pv. phaseolicola (strain 1448A / Race 6)): argC (Q48NN7)
- Pseudomonas syringae pv. syringae (strain B728a): argC (Q4ZMM3)
- Pseudomonas syringae pv. tomato (strain ATCC BAA-871 / DC3000): argC (Q889Z3)
- Pseudothermotoga lettingae (strain ATCC BAA-301 / DSM 14385 / NBRC 107922 / TMO) (Thermotoga lettingae): argC (A8F448)
- Psychrobacter arcticus (strain DSM 17307 / VKM B-2377 / 273-4): argC (Q4FRK9)
- Psychrobacter cryohalolentis (strain ATCC BAA-1226 / DSM 17306 / VKM B-2378 / K5): argC (Q1QA46)
- Psychrobacter sp. (strain PRwf-1): argC (A5WFU8)
- Ralstonia nicotianae (strain ATCC BAA-1114 / GMI1000) (Ralstonia solanacearum): argC (Q8Y339)
- Renibacterium salmoninarum (strain ATCC 33209 / DSM 20767 / JCM 11484 / NBRC 15589 / NCIMB 2235): argC (A9WQ84)
- Rhizobium etli: argC (Q9AKR8)
- Rhizobium etli (strain ATCC 51251 / DSM 11541 / JCM 21823 / NBRC 15573 / CFN 42): argC (Q2K9W7)
- Rhizobium etli (strain CIAT 652): argC (B3PVH2)
- Rhizobium johnstonii (strain DSM 114642 / LMG 32736 / 3841) (Rhizobium leguminosarum bv. viciae): argC (Q1MIP7)
- Rhizobium leguminosarum bv. trifolii (strain WSM2304): argC (B5ZXZ1)
- Rhizobium meliloti (strain 1021) (Ensifer meliloti) (Sinorhizobium meliloti): argC (Q92QR7)
- Rhizobium rhizogenes (strain K84 / ATCC BAA-868) (Agrobacterium radiobacter): argC (B9JD13)
- Rhodobacter capsulatus (strain ATCC BAA-309 / NBRC 16581 / SB1003): argC (Q9LA02)
- Rhodopirellula baltica (strain DSM 10527 / NCIMB 13988 / SH1): argC (Q7UVL4)
- Rhodospirillum rubrum (strain ATCC 11170 / ATH 1.1.1 / DSM 467 / LMG 4362 / NCIMB 8255 / S1): argC (Q2RRM4)
- Rippkaea orientalis (strain PCC 8801 / RF-1) (Cyanothece sp. (strain PCC 8801)): argC (B7JY20)
- Roseobacter denitrificans (strain ATCC 33942 / OCh 114) (Erythrobacter sp. (strain OCh 114)) (Roseobacter denitrificans): argC (Q163W4)
- Rubrobacter xylanophilus (strain DSM 9941 / JCM 11954 / NBRC 16129 / PRD-1): argC (Q1AS32)
- Ruegeria pomeroyi (strain ATCC 700808 / DSM 15171 / DSS-3) (Silicibacter pomeroyi): argC (Q5LS92)
- Ruegeria sp. (strain TM1040) (Silicibacter sp.): argC (Q1GHL0)
- Ruthia magnifica subsp. Calyptogena magnifica: argC (A1AXV8)
- Saccharomyces cerevisiae (strain ATCC 204508 / S288c) (Baker's yeast): ARG5,6 (Q01217)
- Saccharophagus degradans (strain 2-40 / ATCC 43961 / DSM 17024): argC (Q21MI4)
- Saccharopolyspora erythraea (strain ATCC 11635 / DSM 40517 / JCM 4748 / NBRC 13426 / NCIMB 8594 / NRRL 2338): argC (A4FKC8)
- Salinispora arenicola (strain CNS-205): argC (A8LY49)
- Salinispora tropica (strain ATCC BAA-916 / DSM 44818 / JCM 13857 / NBRC 105044 / CNB-440): argC (A4X650)
- Salmonella paratyphi A (strain ATCC 9150 / SARB42): argC (Q5PK75)
- Salmonella typhi: argC (Q8Z309)
- Salmonella typhimurium (strain LT2 / SGSC1412 / ATCC 700720): argC (Q8ZKL8)
- Schizosaccharomyces pombe (strain 972 / ATCC 24843) (Fission yeast): arg11 (P31318)
- Shewanella baltica (strain OS155 / ATCC BAA-1091): argC (A3DA26)
- Shewanella baltica (strain OS185): argC (A6WTS3)
- Shewanella baltica (strain OS195): argC (A9KTZ0)
- Shewanella baltica (strain OS223): argC (B8EBG3)
- Shewanella denitrificans (strain OS217 / ATCC BAA-1090 / DSM 15013): argC (Q12SN0)
- Shewanella frigidimarina (strain NCIMB 400): argC (Q089L1)
- Shewanella halifaxensis (strain HAW-EB4): argC (B0TL88)
- Shewanella loihica (strain ATCC BAA-1088 / PV-4): argC (A3Q9C6)
- Shewanella oneidensis (strain ATCC 700550 / JCM 31522 / CIP 106686 / LMG 19005 / NCIMB 14063 / MR-1): argC (P59309)
- Shewanella pealeana (strain ATCC 700345 / ANG-SQ1): argC (A8GZ18)
- Shewanella piezotolerans (strain WP3 / JCM 13877): argC (B8CNH7)
- Shewanella sediminis (strain HAW-EB3): argC (A8G1A7)
- Shewanella sp. (strain ANA-3): argC (A0L254)
- Shewanella sp. (strain MR-4): argC (Q0HDU5)
- Shewanella sp. (strain MR-7): argC (Q0I064)
- Shewanella woodyi (strain ATCC 51908 / MS32): argC (B1KND3)
- Shigella flexneri: argC (P59310)
- Shouchella clausii (strain KSM-K16) (Alkalihalobacillus clausii): argC (Q5WEW7)
- Sinorhizobium fredii (strain NBRC 101917 / NGR234): argC (C3MA29)
- Sinorhizobium medicae (strain WSM419) (Ensifer medicae): argC (A6U7T4)
- Staphylococcus aureus (strain COL): argC (Q5HJI9)
- Staphylococcus aureus (strain MRSA252): argC (Q6GKC2)
- Staphylococcus aureus (strain MSSA476): argC (Q6GCU2)
- Staphylococcus aureus (strain MW2): argC (Q8NYM6)
- Staphylococcus aureus (strain Mu3 / ATCC 700698): argC (A7WXH5)
- Staphylococcus aureus (strain Mu50 / ATCC 700699): argC (P63564)
- Staphylococcus aureus (strain N315): argC (P63565)
- Staphylococcus aureus (strain NCTC 8325 / PS 47): argC (Q2G1H4)
- Staphylococcus aureus (strain USA300): argC (Q2FK78)
- Staphylococcus epidermidis (strain ATCC 12228 / FDA PCI 1200): argC (Q8CP35)
- Staphylococcus epidermidis (strain ATCC 35984 / DSM 28319 / BCRC 17069 / CCUG 31568 / BM 3577 / RP62A): argC (Q5HP21)
- Staphylococcus saprophyticus subsp. saprophyticus (strain ATCC 15305 / DSM 20229 / NCIMB 8711 / NCTC 7292 / S-41): argC (Q4A0N1)
- Stenotrophomonas maltophilia (strain K279a): argC (B2FMD7)
- Stenotrophomonas maltophilia (strain R551-3): argC (B4SQ93)
- Streptococcus gordonii (strain Challis / ATCC 35105 / BCRC 15272 / CH1 / DL1 / V288): argC (A8AYI7)
- Streptococcus mutans serotype c (strain ATCC 700610 / UA159): argC (P59311)
- Streptococcus sanguinis (strain SK36): argC (A3CLY4)
- Streptococcus thermophilus (strain ATCC BAA-250 / LMG 18311): argC (Q5M5L1)
- Streptococcus thermophilus (strain ATCC BAA-491 / LMD-9): argC (Q03LZ4)
- Streptococcus thermophilus (strain CNRZ 1066): argC (Q5M123)
- Streptomyces avermitilis (strain ATCC 31267 / DSM 46492 / JCM 5070 / NBRC 14893 / NCIMB 12804 / NRRL 8165 / MA-4680): argC (Q828A6)
- Streptomyces clavuligerus: argC (P54896)
- Streptomyces coelicolor (strain ATCC BAA-471 / A3(2) / M145): argC (P54895)
- Sulfurimonas denitrificans (strain ATCC 33889 / DSM 1251) (Thiomicrospira denitrificans (strain ATCC 33889 / DSM 1251)): argC (Q30QC1)
- Sulfurovum sp. (strain NBC37-1): argC (A6Q9U8)
- Symbiobacterium thermophilum (strain DSM 24528 / JCM 14929 / IAM 14863 / T): argC (Q67KC3)
- Synechococcus elongatus (strain ATCC 33912 / PCC 7942 / FACHB-805) (Anacystis nidulans R2): argC (Q31NA6)
- Synechococcus sp. (strain ATCC 27144 / PCC 6301 / SAUG 1402/1) (Anacystis nidulans): argC (Q5N5V5)
- Synechococcus sp. (strain CC9605): argC (Q3AJT9)
- Synechocystis sp. (strain ATCC 27184 / PCC 6803 / Kazusa): argC (P54899)
- Syntrophobacter fumaroxidans (strain DSM 10017 / MPOB): argC (A0LIV2)
- Syntrophotalea carbinolica (strain DSM 2380 / NBRC 103641 / GraBd1) (Pelobacter carbinolicus): argC (Q3A3B8)
- Teredinibacter turnerae (strain ATCC 39867 / T7901): argC (C5BP49)
- Thermoanaerobacter pseudethanolicus (strain ATCC 33223 / 39E) (Clostridium thermohydrosulfuricum): argC (B0KBV9)
- Thermoanaerobacter sp. (strain X514): argC (B0K4D2)
- Thermobifida fusca (strain YX): argC (Q47N79)
- Thermosynechococcus vestitus (strain NIES-2133 / IAM M-273 / BP-1): argC (P59312)
- Thermotoga maritima (strain ATCC 43589 / DSM 3109 / JCM 10099 / NBRC 100826 / MSB8): argC (Q9X2A2)
- Thermotoga neapolitana (strain ATCC 49049 / DSM 4359 / NBRC 107923 / NS-E): argC (Q9Z4S2)
- Thermotoga petrophila (strain ATCC BAA-488 / DSM 13995 / JCM 10881 / RKU-1): argC (A5ILL3)
- Thermotoga sp. (strain RQ2): argC (B1LAP2)
- Thermus thermophilus (strain ATCC BAA-163 / DSM 7039 / HB27): argC (P96136)
- Thioalkalivibrio sulfidiphilus (strain HL-EbGR7): argC (B8GLD4)
- Thiobacillus denitrificans (strain ATCC 25259 / T1): argC (Q3SF19)
- Tolumonas auensis (strain DSM 9187 / NBRC 110442 / TA 4): argC (C4L7S5)
- Trichodesmium erythraeum (strain IMS101): argC (Q110V5)
- Trichormus variabilis (strain ATCC 29413 / PCC 7937) (Anabaena variabilis): argC (Q3MG30)
- Vesicomyosocius okutanii subsp. Calyptogena okutanii (strain HA): argC (A5CVH0)
- Vibrio cholerae serotype O1 (strain ATCC 39315 / El Tor Inaba N16961): argC (Q9KNT6)
- Vibrio parahaemolyticus serotype O3:K6 (strain RIMD 2210633): argC (Q87L55)
- Vibrio vulnificus (strain CMCP6): argC (P59313)
- Vibrio vulnificus (strain YJ016): argC (Q7MH70)
- Wolinella succinogenes (strain ATCC 29543 / DSM 1740 / CCUG 13145 / JCM 31913 / LMG 7466 / NCTC 11488 / FDC 602W) (Vibrio succinogenes): argC (Q7M7U1)
- Xanthomonas campestris pv. campestris (strain 8004): argC (Q4UVI5)
- Xanthomonas campestris pv. campestris (strain ATCC 33913 / DSM 3586 / NCPPB 528 / LMG 568 / P 25): argC (Q8P8J8)
- Xanthomonas campestris pv. campestris (strain B100): argC (B0RS54)
- Xanthomonas citri pv. citri (strain 306): argC (Q8PK31)
- Xanthomonas euvesicatoria pv. vesicatoria (strain 85-10) (Xanthomonas campestris pv. vesicatoria): argC (Q3BSI7)
- Xanthomonas oryzae pv. oryzae (strain MAFF 311018): argC (Q2P2F6)
- Xylella fastidiosa (strain 9a5c): argC (Q9PEM6)
- Xylella fastidiosa (strain M23): argC (B2I7K9)
- Xylella fastidiosa (strain Temecula1 / ATCC 700964): argC (Q87EL1)
- Yersinia pestis: argC (Q8ZA86)
- Yersinia pseudotuberculosis serotype I (strain IP32953): argC (Q66G72)
